MNXR176337: UDP-galactose-dependent digalactosyldiacylglycerol synthase

Reaction: UDP + H(+) + 1-18:1-2-18:3-digalactosyldiacylglycerol = UDP-alpha-D-galactose + 1-(9Z-octadecenoyl)-2-(9Z,12Z,15Z-octadecatrienoyl)-3-beta-D-galactosyl-sn-glycerol
Mass and charge balanced.
EC numbers: 2.4.1.241 (digalactosyldiacylglycerol synthase)

The same reaction in each source database:
- ModelSEED rxn22701 (UDP-galactose-dependent digalactosyldiacylglycerol synthase; DGD1; DGD2; DGDG synthase (ambiguous); RXN-1225.c.metaexp.CPD-8311_CPD-8319; UDP-galactose-dependent DGDG synthase; UDP-galactose:3-(beta-D-galactosyl)-1,2-diacyl-sn-glycerol 6-alpha-galactosyltransferase; UDP-galactose:MGDG galactosyltransferase; digalactosyldiacylglycerol synthase): UDP-galactose + 1-(9Z-octadecenoyl)-2-(9Z,12Z,15Z-octadecatrienoyl)-3-O-beta-D-galactosyl-sn-glycerol = UDP + 1-(9Z-octadecenoyl)-2-(9Z,12Z,15Z-octadecatrienoyl)-3-O-[alpha-D-galactosyl-(1->6)-O-beta-D-galactosyl]-sn-glycerol
- ModelSEED rxn37143 (UDP-galactose-dependent digalactosyldiacylglycerol synthase; DGD1; DGD2; DGDG synthase (ambiguous); RXN-1225.d.metaexp.CPD-8311_CPD-8319; UDP-galactose-dependent DGDG synthase; UDP-galactose:3-(beta-D-galactosyl)-1,2-diacyl-sn-glycerol 6-alpha-galactosyltransferase; UDP-galactose:MGDG galactosyltransferase; digalactosyldiacylglycerol synthase): UDP-galactose + 1-(9Z-octadecenoyl)-2-(9Z,12Z,15Z-octadecatrienoyl)-3-O-beta-D-galactosyl-sn-glycerol = UDP + 1-(9Z-octadecenoyl)-2-(9Z,12Z,15Z-octadecatrienoyl)-3-O-[alpha-D-galactosyl-(1->6)-O-beta-D-galactosyl]-sn-glycerol
